# KDSR
Organism: Homo sapiens
Identifier: Q06136
Protein name: 3-ketodihydrosphingosine reductase

Regulation collected from pathway and interaction resources:
- AR (Androgen receptor) regulates transcription of KDSR [HTRIdb; PMID 20610535]
- ESR1 (Estrogen receptor) regulates transcription of KDSR [HTRIdb; PMID 18414489]
- FOXP3 (Forkhead box protein P3) regulates transcription of KDSR [HTRIdb; PMID 20554955]

Intercellular roles and location: extracellular, intracellular, receptor, transmembrane